# Imidazole glycerol phosphate synthase hisHF (Imidazole glycerol phosphate synthase hisHF, chloroplastic, HISN4, UniProt Q9SZ30)

Organism: Arabidopsis thaliana
EC: 2.4.2.-; 4.1.3.-

## Function
IGPS catalyzes the conversion of PRFAR and glutamine to IGP, AICAR and glutamate. The glutamine amidotransferase domain provides the ammonia necessary to the cyclase domain to produce IGP and AICAR from PRFAR.

## Reactions catalysed
Phosphoribulosylformimino-AICAR-P + L-Glutamine => L-Glutamic acid + Hydrogen Ion + AICAR + D-Erythro-imidazole-glycerol-phosphate